Pathway: fatty acid biosynthesis
Organism: Shewanella baltica (strain OS185)

Class: Lipid metabolism

Member: 3-hydroxydecanoyl-[acyl-carrier-protein] dehydratase, gene fabA (Shew185_2605), UniProt A6WPK1, EC 4.2.1.59, 5.3.3.14
  a (3R)-hydroxyacyl-[ACP] = a (2E)-enoyl-[ACP] + H2O [RHEA:13097]
  (3R)-hydroxydecanoyl-[ACP] = (2E)-decenoyl-[ACP] + H2O [RHEA:41860]
  (2E)-decenoyl-[ACP] = (3Z)-decenoyl-[ACP] [RHEA:23568]
  Location: Cytoplasm
  Function: Necessary for the introduction of cis unsaturation into fatty acids. Catalyzes the dehydration of (3R)-3-hydroxydecanoyl-ACP to E-(2)-decenoyl-ACP and then its isomerization to Z-(3)-decenoyl-ACP. Can catalyze the dehydratase reaction for beta-hydroxyacyl-ACPs with saturated chain lengths up to 16:0, being most active on intermediate chain length.
  Evidence for the pathway: by sequence model
Member: Enoyl-[acyl-carrier-protein] reductase [NADH], gene fabV (Shew185_1599), UniProt A6WLQ7, EC 1.3.1.9
  a 2,3-saturated acyl-[ACP] + NAD(+) = a (2E)-enoyl-[ACP] + NADH + H(+) [RHEA:10240]
  Evidence for the pathway: by sequence model
